MNXR115853: DNA ligase (ATP)

Reaction: diphosphate + a deoxyribonucleic acid + AMP = a 5'-phospho-[DNA] + ATP + a [DNA]-3'-hydroxyl
Mass and charge balanced.
Compounds:
- diphosphate (MNXM11; chebi:33019), HO7P2, charge -3, SMILES [H]OP(=O)([O-])OP(=O)([O-])[O-]
- a deoxyribonucleic acid (MNXM162317; metacycM:DNA-N), C10H14O14P3*4, charge -3, SMILES [*]OP(=O)([O-])OC[C@H]1O[C@@H]([*])C[C@@H]1OP(=O)([O-])OC[C@H]1O[C@@H]([*])C[C@@H]1OP(=O)([O-])O[*]
- AMP (MNXM728294; chebi:456215), C10H12N5O7P, charge -2, SMILES NC1=NC=NC2=C1N=CN2[C@@H]1O[C@H](COP(=O)([O-])[O-])[C@@H](O)[C@H]1O
- a 5'-phospho-[DNA] (MNXM14929; metacycM:5-Phospho-DNA), C5H7O9P2*2, charge -3, SMILES [*]OP(=O)([O-])O[C@H]1C[C@H]([*])O[C@@H]1COP(=O)([O-])[O-]
- ATP (MNXM3; chebi:30616), C10H12N5O13P3, charge -4, SMILES NC1=NC=NC2=C1N=CN2[C@@H]1O[C@H](COP(=O)([O-])OP(=O)([O-])OP(=O)([O-])[O-])[C@@H](O)[C@H]1O
- a [DNA]-3'-hydroxyl (MNXM728568; metacycM:3-Hydroxy-Terminated-DNAs), C5H8O6P*2, charge -1, SMILES [*]OP(=O)([O-])OC[C@H]1O[C@@H]([*])C[C@@H]1O
EC numbers: 6.5.1.1 (DNA ligase (ATP)); 6.5.1.6 (DNA ligase (ATP or NAD(+))); 6.5.1.7 (DNA ligase (ATP, ADP or GTP))

The same reaction in each source database:
- MetaCyc DNA-LIGASE-ATP-RXN: a [DNA]-3'-hydroxyl + a 5'-phospho-[DNA] + ATP => a deoxyribonucleic acid + AMP + diphosphate
